Glycolysis in Synechococcus elongatus (strain ATCC 33912 / PCC 7942 / FACHB-805) (Anacystis nidulans R2)

Class: Carbohydrate degradation

Sub-pathway: D-glyceraldehyde 3-phosphate and glycerone phosphate from D-glucose
Step 2 of 4: Glucose-6-phosphate isomerase, gene pgi (Synpcc7942_2029), UniProt Q31LL0, EC 5.3.1.9
  alpha-D-glucose 6-phosphate = beta-D-fructose 6-phosphate [RHEA:11816]
  Location: Cytoplasm
  Function: Catalyzes the reversible isomerization of glucose-6-phosphate to fructose-6-phosphate.
  Evidence for the pathway: by sequence model

Sub-pathway: pyruvate from D-glyceraldehyde 3-phosphate
Step 2 of 5: Phosphoglycerate kinase, gene pgk (Synpcc7942_1116), UniProt Q31P73, EC 2.7.2.3
  (2R)-3-phosphoglycerate + ATP = (2R)-3-phospho-glyceroyl phosphate + ADP [RHEA:14801]
  Location: Cytoplasm
  Evidence for the pathway: by sequence model
Step 3 of 5: 2,3-bisphosphoglycerate-independent phosphoglycerate mutase, gene gpmI (Synpcc7942_0469), UniProt Q31R18, EC 5.4.2.12
  (2R)-2-phosphoglycerate = (2R)-3-phosphoglycerate [RHEA:15901]
  Cofactors: Mn(2+)
  Function: Catalyzes the interconversion of 2-phosphoglycerate and 3-phosphoglycerate.
  Evidence for the pathway: by sequence model
Step 4 of 5: Enolase, gene eno (Synpcc7942_0639), UniProt Q31QJ8, EC 4.2.1.11
  (2R)-2-phosphoglycerate => phosphoenolpyruvate + H2O [RHEA:10164] PMID:35400670
  Cofactors: Mg(2+)
  Location: Cytoplasm. Secreted. Cell surface
  Evidence for the pathway: by sequence model
